Organism: Pseudomonas aeruginosa PAO1
Source: PAMDB

## Proteins
(3R)-hydroxymyristoyl-[acyl-carrier-protein] dehydratase (fabZ, PA3645); 3-oxoacyl-[acyl-carrier-protein] reductase (fabG, PA2967); 3-oxoacyl-[acyl-carrier-protein] synthase 1 (fabB, PA1609); 3-oxoacyl-[acyl-carrier-protein] synthase 2 (fabF, PA2965); 8-amino-7-oxononanoate synthase (bioF, PA0501); Adenosylmethionine-8-amino-7-oxononanoate aminotransferase (bioA, PA0420); Bifunctional protein BirA (birA, PA4280); Biotin synthase (bioB, PA0500); Dethiobiotin synthetase (bioD, PA0504); Enoyl-[acyl-carrier-protein] reductase [NADH] (fabI, PA1806)

## Metabolites
5'-Deoxyadenosine; 7,8-Diaminononanoate; 8-Amino-7-oxononanoate; ADP; Adenosine monophosphate; Adenosine triphosphate; Biotin; Biotinyl-5'-AMP; Carbon dioxide; Dethiobiotin; Hydrogen ion; L-Alanine; L-Lysine; L-Methionine; Methanol; NADP; NADPH; Phosphate; Pimeloyl-[acyl-carrier protein]; Pyrophosphate; S-Adenosyl-4-methylthio-2-oxobutanoate; S-Adenosylhomocysteine; S-Adenosylmethionine; Water; a sulfurated [sulfur carrier]

Pathway: Biotin metabolism (PW000762, pae00780)